Organism: Homo sapiens
Source: miRTarBase
Content: experimentally tested microRNA to target interactions; genes are those of the organism named

Weak evidence from HITS-CLIP, PMID 19536157 (1):
RPP14

Weak evidence from HITS-CLIP, PMID 23313552 (3):
ZC3H4, ALG1, MRPS25

Weak evidence from HITS-CLIP, PMID 23824327 (8):
ETV3, SLC25A33, FOXK1, PXMP4, LRRC3C, ATXN7L3, POLR3G, NANOS1

Weak evidence from HITS-CLIP, PMID 27418678 (3):
TSPAN31 ZNF786 HOOK3

Weak evidence from HITS-CLIP, PMID 28735896 (1):
- ITPA (inosine triphosphatase)

Weak evidence from PAR-CLIP, PMID 20371350 (4):
TXLNG TOMM40 ATM LRRC58

Weak evidence from PAR-CLIP, PMID 21572407 (1):
SRPRB

Weak evidence from PAR-CLIP, PMID 22012620 (5):
- NRF1 (nuclear respiratory factor 1)
- PLEKHA2 (pleckstrin homology domain containing A2)
- ZNF81 (zinc finger protein 81)
- S100A2 (S100 calcium binding protein A2)
- UTRN (utrophin)

Weak evidence from PAR-CLIP, PMID 22100165 (1):
TGFA

Weak evidence from PAR-CLIP, PMID 22291592 (2):
- BTRC (beta-transducin repeat containing E3 ubiquitin protein ligase)
- STK40 (serine/threonine kinase 40)

Weak evidence from PAR-CLIP, PMID 23446348 (2):
BTG3, LSM3

Weak evidence from PAR-CLIP, PMID 23592263 (16):
EIF3CL PPM1F BTBD3 DCAF7 SLC7A5 UGCG LASP1 CRY2 LYPLA2 YRDC KIF2C ZFAND2B DYNLL1 SHMT2 EIF3C LMBR1L

Weak evidence from PAR-CLIP, PMID 23708386 (2):
RTN2 EZHIP

Weak evidence from PAR-CLIP, PMID 24398324 (2):
PFN1, MSANTD2

Weak evidence from PAR-CLIP, PMID 26701625 (3):
RAB43 MYH9 SPRYD3

Weak evidence from PAR-CLIP, PMID 27292025 (2):
- RNF126 (ring finger protein 126)
- ZNF585A (zinc finger protein 585A)

microRNA: hsa-miR-3136-3p
